Curated lipid reactions of one Paeniclostridium sordellii enzyme (SwissLipids):

- 1 NADP+ + 1 chenodeoxycholate => 1 3alpha-hydroxy-7-oxo-5beta-cholan-24-oate + 1 NADPH + 1 H+ [RHEA:53821]

The entry described above is 7-alpha-hydroxysteroid dehydrogenase (7alpha-hydroxysteroid dehydrogenase, P50200), Paeniclostridium sordellii.